Relations of Homo sapiens CC2D2B in Comparative Toxicogenomics Database, through Pathway Commons
Pathway Commons computed the links between genes from records about chemicals. Many just mean that two genes share a chemical or a treatment in the cited papers.

CC2D2B has its state changed by ABCC1 [PMID 12018890, 23052202, 26598702]; AQP9 [PMID 15336539, 16968895, 19100828, 23563754, 25953102, 26598702]; CSF3 [PMID 22940758, 26598702]; SLC2A1 [PMID 17064664, 26598702].
CC2D2B is affected by Arsenic Trioxide [PMID 26598702]; Delta(9)-tetrahydrocannabinol [PMID 29691375]; all-trans-retinoic acid [PMID 33167477]; benzo[a]pyrene [PMID 27901495]; cadmium atom [PMID 35301059]; mercury dichloride [PMID 27188386]; propanal [PMID 26079696]; thimerosal [PMID 27188386].